Drug: Gefitinib (JP19/USAN/INN)
KEGG drug D01977
Also called: Iressa (TN)

## Properties
Formula: C22H24ClFN4O3
Exact mass: 446.1521
Mol weight: 446.90

## Efficacy
Antineoplastic, Receptor tyrosine kinase inhibitor

## Diseases
Non-small cell lung cancer (EGFR mutation positive)

## Targets
EGFR* [HSA_VAR:1956v2]

## Pathways of the targets
MAPK signaling pathway (hsa04010)
ErbB signaling pathway (hsa04012)
Pathways in cancer (hsa05200)
Non-small cell lung cancer (hsa05223)

## Networks
Non-small cell lung cancer (nt06266)

## Class
Antineoplastic
DG01918  Tyrosine kinase inhibitor
DG01917  Receptor tyrosine kinase inhibitor
DG03162  EGFR inhibitor

## Classification
Anatomical Therapeutic Chemical (ATC) classification > L ANTINEOPLASTIC AND IMMUNOMODULATING AGENTS > L01 ANTINEOPLASTIC AGENTS > L01E PROTEIN KINASE INHIBITORS > L01EB Epidermal growth factor receptor (EGFR) tyrosine kinase inhibitors > L01EB01 Gefitinib
USP drug classification > Antineoplastics > Molecular Target Inhibitors > Epidermal Growth Factor Receptor Inhibitors > Gefitinib
Therapeutic category of drugs in Japan > 4  Agents affecting cellular function > 42  Antineoplastics > 429  Miscellaneous > 4291  Other Antitumors
Drug groups > Antineoplastic > DG01918  Tyrosine kinase inhibitor > DG01917  Receptor tyrosine kinase inhibitor > DG03162  EGFR inhibitor
Drug classes > Antineoplastic > DG03162  EGFR inhibitor
Target-based classification of drugs > Protein kinases > Receptor tyrosine kinases (RTK) > EGFR family > EGFR* [HSA_VAR:1956v2]
Drugs listed in the Japanese Pharmacopoeia > Chemicals
New drug approvals in the USA [br08319.html] > New molecular entities and new therapeutic biological products
New drug approvals in Europe [br08329.html] > European public assessment reports (EPAR) authorised medicine
New drug approvals in Japan [br08318.html] > Drugs with new active ingredients
New drug approvals in the USA, Europe and Japan [br08328.html] > Approval dates by FDA, EMA and PMDA
Pharmacogenomic biomarkers [br08341.html] > Somatic variations in targeted cancer therapies

## Comment
Therapeutic category: 4291
ATC code: L01EB01
Product: D01977<JP/US>

## Cross-references
CAS: 184475-35-2
PubChem: 7849039
ChEBI: 49668
PDB-CCD: IRE[PDBj]
LigandBox: D01977
NIKKAJI: J1.437.124I
